Immunological response of SARS-CoV-2
COVID-19: Are we dealing with a multisystem vasculopathy in disguise of a viral infection?. Ritwick Mondal, et al. J Thromb Thrombolysis. 2020 Jul 5 :1-13. PMC7335630, Fig. 2

Immunological response of SARS-CoV-2. SARS-CoV-2 facilitates its entry into host cell via binding of its spike glycoprotein to ACE2, Sialic acid receptor, TMPRSS2, extracellular matrix metalloproteinase inducer (CD147). Viral particle can induce activation of Alternative and Lectin pathway causing deposition of several Complement Proteins which in turn mediates severe inflammatory response. Hyperinflammatory cytokines such as IL-6, TNF, IL-17A, GM-CSF, G-CSF are found to be associated with Vascular injury. On the other hand, systemically and locally increased Angiotensin-II implicates its pathogenesis by overproduction of ROS via binding with AT1R whereas Angiotensin(1–7) counteract the activity of the Angiotensin-II by eNOS production via binding with the MasR but increased amount of Angiotensin-II affect the microvascular health by impairing eNOS mediated vasodilation

Possible Homo sapiens genes, matched automatically to the figure's text: TMPRSS2, ACE2, ACE, TNF, CD47
